Organism: Homo sapiens

Regulation collected from pathway and interaction resources:
Signalling regulators without a cited paper, each activates [this complex]: PXN [KEGG-MEDICUS]

Intercellular roles and location: intracellular

Target: ARHGEF7+GIT2
Identifier: complex of Q14155_Q14161